# SLAIN1
Organism: Homo sapiens
Identifier: Q8ND83
Protein name: SLAIN motif-containing protein 1

Regulation collected from pathway and interaction resources:
1. FOXP3 (Forkhead box protein P3) regulates transcription of SLAIN1 [HTRIdb; PMID 20554955]
2. hsa-miR-130a targets the mRNA of SLAIN1 [miRTarBase; PMID 26074357]
3. hsa-miR-302a-3p targets the mRNA of SLAIN1 [miRTarBase; PMID 22012620]
4. Binding partners, no direction known: EXOSC8 [HINT, HuRI; PMID 34133714]; FHL3 [HuRI, IntAct; PMID 25416956, 32296183]

Intercellular roles and location: intracellular